Relations of Homo sapiens 3-decaprenyl-4-hydroxy-5-methoxybenzoic acid in Recon X, through Pathway Commons
The pairs below are inferred automatically from reactions and complexes. Any citations are for those, not for the pair itself.

3-decaprenyl-4-hydroxy-5-methoxybenzoic acid is produced from 3-decaprenyl-4,5-dihydroxybenzoic acid [PMID 1965190, 7380842, 10777520]; S-adenosyl-L-methionine [PMID 1965190, 7380842, 10777520].
3-decaprenyl-4-hydroxy-5-methoxybenzoic acid is used to produce 2-decaprenyl-6-methoxyphenol [PMID 7380842, 11051212].